MNXR120126: L-leucine 5-hydroxylase

Reaction: L-leucine (MNXM1106761) + 2-oxoglutarate (MNXM1368744) + O2 (MNXM735438) = CO2 (MNXM13) + 5-hydroxy-leucine (MNXM147851) + succinate (MNXM25)
Mass and charge balanced.
EC numbers: 1.14.11

The same reaction in each source database:
- MetaCyc RXN-16488 (L-leucine 5-hydroxylase): L-leucine + 2-oxoglutarate + dioxygen => 5-hydroxy-leucine + succinate + CO2
- ModelSEED rxn46220 (L-leucine 5-hydroxylase): O2 + 2-Oxoglutarate + L-Leucine = CO2 + Succinate + 5-hydroxy-leucine
